PRKCH: pathway-derived functional interactions
Reactome functional interaction network. Organism: Homo sapiens.

- PRKCH acts on [activation] BCAR1, CABIN1, CRK, HRAS, PTK2B, SRC, TBXA2R.
- PRKCH acts on [catalysis] ADAM17, GRIN1, GRIN2A, GRIN2B, GRIN2C, GRIN2D, GRIN3A.
- PRKCH is acted on by [catalysis] CHRM1, CHRM2, CHRM3, CHRM4, CHRM5, RIPK1, TRADD, TRAF2.
- PRKCH is functionally linked, without direction, to [same reaction] PRKG1.